Reaction: vitexin 2''-O-beta-L-rhamnoside (MNXM726908) = vitexin (MNXM732941)
Not balanced or not checked.
Compounds:
- vitexin 2''-O-beta-L-rhamnoside (MNXM726908; chebi:78636), C27H29O14, charge -1, SMILES C[C@@H]1O[C@H](O[C@@H]2[C@@H](O)[C@H](O)[C@@H](CO)O[C@H]2C2=C3OC(C4=CC=C(O)C=C4)=CC(=O)C3=C(O)C=C2[O-])[C@H](O)[C@H](O)[C@H]1O
- vitexin (MNXM732941; chebi:57963), C21H19O10, charge -1, SMILES O=C1C=C(C2=CC=C(O)C=C2)OC2=C1C(O)=CC([O-])=C2[C@@H]1O[C@H](CO)[C@@H](O)[C@H](O)[C@H]1O

The same reaction in each source database:
- ModelSEED: Vitexin = Vitexin 2''-rhamnoside

Names: R06823

Source identifiers: ModelSEED rxn04638
MetaNetX MNXR149694
